Pathway figure: T1DM pathophysiological mechanisms in the liver
Paper: The pathophysiological link between type 1 diabetes and MASLD: insights into insulin resistance and liver dysfunction. José L. Herrera-Ojeda, et al. J Endocrinol Invest. 2025 Jun 27;48(10). PMC12518388, F3
Text mining of the figure suggests these Homo sapiens genes: IRS1, SOCS3, TRAF6, STAT5B, STAT3, TAB2, TRADD, TRAF2

Caption: T1DM pathophysiological mechanisms in the liver. 1) An increase in free fatty acids and de novo lipogenesis is observed, so the amount of lipids in the liver will be increased. Liver lipids can be found in 3 forms: free fatty acids, diacylglycerol, and triglycerides. 2) Lipid export by VLDL is not sufficient to compensate for hepatic lipid content. 3) β oxidation is increased due to the large availability of lipids in the liver, hepatic catalase is decreased, and the electron transport chain will also be affected since the action of its complexes is decreased, which increases the ROS and JNK1 production, leading to MASH progression. 4) The increase in lipids leads to the activation of JNK1 and PKCε, which block the phosphorylation of IRS. 5) IL-6 initiates its signaling by activating JAK/STAT that activates SOCS3, which promotes insulin resistance. 6) RANKL via the TRAF6 pathway activates IKKβ, which promotes insulin resistance and activates NF-κB. 7) TNFα, through the activation of the TRAF2 pathway, activates IKKβ inducing NF-κB, which increases the expression of proinflammatory cytokines. Acronyms: ChREBP: Carbohydrate response element binding-protein, FFA: Free fatty acid, IKKβ: Inhibitor of NF-κB kinase β, IL-6: Interleukin-6, IL-6R: Interleukin-6 receptor, IRS-1: Insulin receptor substrate 1, IRS-2: Insulin receptor substrate 2, JAK: Janus kinase, JNK1: c-Jun N-terminal kinase 1, MEKK 3/6: Mitogen-activated protein kinase kinase 3/6, MASH: Metabolic dysfunction-associated steatohepatitis, NF-κB: Nuclear factor kappa B, NIK: NF-κB-inducing kinase, PKCε: Protein kinase C-epsilon, RANK: Receptor activator of nuclear factor κ B, RANKL: Receptor activator for nuclear factor κ B ligand, RIP: Receptor-interacting protein, ROS: Reactive oxygen species, SOCS3: Supressor of cytokine signaling 3, SREBP-1c: Sterol regulatory element binding-protein 1c, STAT3: Signal transducer and activator of transcription 3, STAT5B: Signal transducer and activator of transcription 5B, TAB2: TGFβ-activated kinase 1 and MAP3K-binding protein 2, TAK1: Mitogen-activated protein kinase kinase kinase, TNF α: Tumor necrosis factor α, TNFR 1: Tumor necrosis factor receptor 1, TRADD: Tumor necrosis factor receptor type 1-associated DEATH domain protein, TRAF2: TNF receptor associated factor 2, TRAF6: TNF receptor associated factor 6, VLDL: Very low density lipoprotein
